dGTP(out) + UTP(in) = dGTP(in) + UTP(out)
Rhea reaction RHEA:73559

Left side:
- dGTP [dGTP(4−)] (outside): CHEBI:61429; formula C10H12N5O13P3, charge -4; SMILES Nc1nc2c(ncn2[C@H]2C[C@H](O)[C@@H](COP(=O)([O-])OP(=O)([O-])OP(=O)([O-])[O-])O2)c(=O)[nH]1
- UTP [UTP(4−)] (inside): CHEBI:46398; formula C9H11N2O15P3, charge -4; SMILES O=c1ccn([C@@H]2O[C@H](COP(=O)([O-])OP(=O)([O-])OP(=O)([O-])[O-])[C@@H](O)[C@H]2O)c(=O)[nH]1
Right side:
- dGTP [dGTP(4−)] (inside): CHEBI:61429; formula C10H12N5O13P3, charge -4; SMILES Nc1nc2c(ncn2[C@H]2C[C@H](O)[C@@H](COP(=O)([O-])OP(=O)([O-])OP(=O)([O-])[O-])O2)c(=O)[nH]1
- UTP [UTP(4−)] (outside): CHEBI:46398; formula C9H11N2O15P3, charge -4; SMILES O=c1ccn([C@@H]2O[C@H](COP(=O)([O-])OP(=O)([O-])OP(=O)([O-])[O-])[C@@H](O)[C@H]2O)c(=O)[nH]1
Reaction SMILES (left to right): N/C1=N/C2=C(N=CN2[C@H]2C[C@H](O)[C@@H](COP(=O)([O-])OP(=O)([O-])OP(=O)([O-])[O-])O2)C(=O)N1.O=C1C=CN([C@@H]2O[C@H](COP(=O)([O-])OP(=O)([O-])OP(=O)([O-])[O-])[C@@H](O)[C@H]2O)C(=O)N1>>N/C1=N/C2=C(N=CN2[C@H]2C[C@H](O)[C@@H](COP(=O)([O-])OP(=O)([O-])OP(=O)([O-])[O-])O2)C(=O)N1.O=C1C=CN([C@@H]2O[C@H](COP(=O)([O-])OP(=O)([O-])OP(=O)([O-])[O-])[C@@H](O)[C@H]2O)C(=O)N1
Status: approved, transport across a membrane, chemically balanced.

Enzymes curated in Swiss-Prot (3 proteins, 3 organisms):
- Homo sapiens (Human): SLC25A33, Solute carrier family 25 member 33 (Q9BSK2; experimental; PMID:25320081)
- Bos taurus (Bovine): SLC25A33, Solute carrier family 25 member 33 (Q1LZB3; by similarity)
- Mus musculus (Mouse): Slc25a33, Solute carrier family 25 member 33 (Q3TZX3; by similarity)

Literature: PMID:25320081
